Reaction catalysed:
- solabiose + phosphate = D-galactose + alpha-D-glucose 1-phosphate
Rhea reactions: solabiose + phosphate = D-galactose + alpha-D-glucose 1-phosphate (RHEA:74239)

Swiss-Prot proteins (1 in 1 organisms):
- Paenibacillus borealis: PBOR_28850 (A0A089LI24)

This is EC 2.4.1.389, solabiose phosphorylase.
Class: Transferases (EC 2.-.-.-) > Glycosyltransferases (EC 2.4.-.-) > Hexosyltransferases (EC 2.4.1.-)
Comments:
- The enzyme, characterized from the bacterium Paenibacillus borealis, belongs to glycoside hydrolase family 94 (GH94).
